Curated chemical-gene interactions, Comparative Toxicogenomics Database
Organism: Bos taurus

The compound results in increased expression of protein modified form:
- MAP1LC3B (PMID 29088535)

The compound results in increased expression of protein:
- PINK1 (PMID 29088535)

Interactions in context:
- GUSB protein results in increased hydrolysis of the compound (PMID 14701853)

Effects on cell and tissue processes:
- the compound promotes the reaction [sodium bisulfide results in increased necrotic cell death], in Pulmonary Artery, Endothelial Cells, Cells, Cultured (PMID 29088535)
- the compound results in increased peptidyl-tyrosine modification, in Pulmonary Artery, Endothelial Cells, Cells, Cultured (PMID 29088535)
- [the compound results in increased peptidyl-tyrosine modification] which results in increased abundance of Nitro Compounds, in Pulmonary Artery, Endothelial Cells, Cells, Cultured (PMID 29088535)

Compound: Galactose (MeSH D005690)
